Regulated operon: xsa
Organism: Bacillus subtilis 168
Source: DBTBS 4.1

Genes
Genes Synonyms Direction Genome position Function COG ID
xsa
- 2913661..2915148 COG3534G

Operon evidence: Northern blotting (1.6 kb transcript)
Reference: Scharf C, et al. (1998), Raposo MP, et al. (2004)

Promoters

Binding factor Regulation Location Absolute position Binding seq.(cis-element) Experimental evidence
AraR Negative -77:-46 2915293..2915324 TATAAATACATACGTACAAATATAAAAACAAT Raposo MP, et al. (2004): RG PE FT
AraR Negative -38:-7 2915254..2915285 GTCGTTGACATGTACGAACATATATAATATGG Raposo MP, et al. (2004): RG PE FT
SigA Promoter -38:+9 2915239..2915285 GTCGTTGACATGTACGAACATATATAATATGGTTACTTTAAAAGCGC Raposo MP, et al. (2004): RG PE

Terminator

Terminator sequence Absolute position Position from stop codon Free energy [kcal/mol] Downstream of
CGCAAGAGCGCCGGAGCTTCATGCCGGCGCTCTTTTTCAGGTTTTAA
     >>>>>>>>>         <<<<<<<<<
2913626..2913652
9..35
-20.7
xsa
